NAD(+) biosynthesis in Shewanella oneidensis (strain ATCC 700550 / JCM 31522 / CIP 106686 / LMG 19005 / NCIMB 14063 / MR-1)

Class: Cofactor biosynthesis

Sub-pathway: deamido-NAD(+) from nicotinate D-ribonucleotide
Step 1 of 1: Probable nicotinate-nucleotide adenylyltransferase, gene nadD (SO_1171), UniProt Q8CX46, EC 2.7.7.18
  nicotinate beta-D-ribonucleotide + ATP + H(+) = deamido-NAD(+) + diphosphate [RHEA:22860]
  Function: Catalyzes the reversible adenylation of nicotinate mononucleotide (NaMN) to nicotinic acid adenine dinucleotide (NaAD).
  Evidence for the pathway: by sequence model

Sub-pathway: NAD(+) from deamido-NAD(+) (ammonia route)
Step 1 of 1: NH(3)-dependent NAD(+) synthetase, gene nadE (SO_2021), UniProt Q8EFF2, EC 6.3.1.5
  deamido-NAD(+) + NH4(+) + ATP = AMP + diphosphate + NAD(+) + H(+) [RHEA:21188]
  Function: Catalyzes the ATP-dependent amidation of deamido-NAD to form NAD. Uses ammonia as a nitrogen source.
  Evidence for the pathway: by sequence model

Sub-pathway: quinolinate from iminoaspartate
Step 1 of 1: Quinolinate synthase, gene nadA (SO_2342), UniProt Q8EEN5, EC 2.5.1.72
  iminosuccinate + dihydroxyacetone phosphate => quinolinate + phosphate + 2 H2O + H(+) [RHEA:25888]
  Cofactors: [4Fe-4S] cluster
  Location: Cytoplasm
  Function: Catalyzes the condensation of iminoaspartate with dihydroxyacetone phosphate to form quinolinate.
  Evidence for the pathway: by sequence model
